MNXR150002: R07579

Reaction: Thermozeaxanthin = Thermocryptoxanthin
Not balanced or not checked.

The same reaction in each source database:
- ModelSEED rxn07410 (R07579): Thermocryptoxanthin = Thermozeaxanthin
